MNXR99882: Glycerol-3-phosphate dehydrogenase (demethylmenaquinone-8)

Reaction: 2-demethylmenaquinone-8 + sn-glycerol 3-phosphate = 2-demethylmenaquinol-8 + dihydroxyacetone phosphate
Mass and charge balanced.
Compounds:
- 2-demethylmenaquinone-8 (MNXM2178; chebi:48455), C50H70O2, charge 0, SMILES CC(C)=CCC/C(C)=C/CC/C(C)=C/CC/C(C)=C/CC/C(C)=C/CC/C(C)=C/CC/C(C)=C/CC/C(C)=C/CC1=CC(=O)C2=CC=CC=C2C1=O
- sn-glycerol 3-phosphate (MNXM66; chebi:57597), C3H7O6P, charge -2, SMILES O=P([O-])([O-])OC[C@H](O)CO
- 2-demethylmenaquinol-8 (MNXM558; chebi:61873), C50H72O2, charge 0, SMILES CC(C)=CCC/C(C)=C/CC/C(C)=C/CC/C(C)=C/CC/C(C)=C/CC/C(C)=C/CC/C(C)=C/CC/C(C)=C/CC1=CC(O)=C2C=CC=CC2=C1O
- dihydroxyacetone phosphate (MNXM77; chebi:57642), C3H5O6P, charge -2, SMILES O=C(CO)COP(=O)([O-])[O-]
EC numbers: 1.1.5.3 (glycerol-3-phosphate dehydrogenase); 1.1.99.5 (Transferred entry: 1.1.5.3)

The same reaction in each source database:
- BiGG G3PD7 (Glycerol-3-phosphate dehydrogenase (demethylmenaquinone-8)): 2-Demethylmenaquinol 8 + Dihydroxyacetone phosphate = 2-Demethylmenaquinone 8 + Glycerol 3-phosphate
- ModelSEED rxn08558 (anaerobic glycerol-3-phosphate dehydrogenase; DL-glycerol 3-phosphate oxidase (misleading); FAD-GPDH; FAD-dependent glycerol-3-phosphate dehydrogenase; FAD-dependent sn-glycerol-3-phosphate dehydrogenase; FAD-linked L-glycerol-3-phosphate dehydrogenase; FAD-linked glycerol 3-phosphate dehydrogenase; L-3-glycerophosphate-ubiquinone oxidoreductase; L-glycerol-3-phosphate dehydrogenase (ambiguous); L-glycerophosphate dehydrogenase; NAD+-independent glycerol phosphate dehydrogenase; RXN0-5260.c.metaexp.CPD-12115_DEMETHYLMENAQUINONE; alpha-glycerophosphate dehydrogenase; alpha-glycerophosphate dehydrogenase (acceptor); flavin-linked glycerol-3-phosphate dehydrogenase; flavoprotein-linked L-glycerol 3-phosphate dehydrogenase; glycerol 3-phosphate cytochrome c reductase (misleading); glycerol phosphate dehydrogenase; glycerol phosphate dehydrogenase (FAD); glycerol phosphate dehydrogenase (acceptor); glycerol-3-phosphate CoQ reductase; glycerol-3-phosphate dehydrogenase; glycerol-3-phosphate dehydrogenase (demethylmenaquinone-8); glycerol-3-phosphate dehydrogenase (flavin-linked); glycerol-3-phosphate:CoQ reductase; glycerophosphate dehydrogenase; mGPD; pyridine nucleotide-independent L-glycerol 3-phosphate dehydrogenase; sn-glycerol 3-phosphate oxidase (misleading); sn-glycerol 3-phosphate:quinone oxidoreductase; sn-glycerol-3-phosphate dehydrogenase; sn-glycerol-3-phosphate:(acceptor) 2-oxidoreductase; sn-glycerol-3-phosphate:acceptor 2-oxidoreductase): Glycerol-3-phosphate + 2-Demethylmenaquinone 8 = Glycerone-phosphate + 2-Demethylmenaquinol 8
- ModelSEED rxn37447 (anaerobic glycerol-3-phosphate dehydrogenase; DL-glycerol 3-phosphate oxidase (misleading); FAD-GPDH; FAD-dependent glycerol-3-phosphate dehydrogenase; FAD-dependent sn-glycerol-3-phosphate dehydrogenase; FAD-linked L-glycerol-3-phosphate dehydrogenase; FAD-linked glycerol 3-phosphate dehydrogenase; L-3-glycerophosphate-ubiquinone oxidoreductase; L-glycerol-3-phosphate dehydrogenase (ambiguous); L-glycerophosphate dehydrogenase; NAD+-independent glycerol phosphate dehydrogenase; RXN0-5260.m.metaexp.CPD-12115_DEMETHYLMENAQUINONE; alpha-glycerophosphate dehydrogenase; alpha-glycerophosphate dehydrogenase (acceptor); flavin-linked glycerol-3-phosphate dehydrogenase; flavoprotein-linked L-glycerol 3-phosphate dehydrogenase; glycerol 3-phosphate cytochrome c reductase (misleading); glycerol phosphate dehydrogenase; glycerol phosphate dehydrogenase (FAD); glycerol phosphate dehydrogenase (acceptor); glycerol-3-phosphate CoQ reductase; glycerol-3-phosphate dehydrogenase; glycerol-3-phosphate dehydrogenase (demethylmenaquinone-8); glycerol-3-phosphate dehydrogenase (flavin-linked); glycerol-3-phosphate:CoQ reductase; glycerophosphate dehydrogenase; mGPD; pyridine nucleotide-independent L-glycerol 3-phosphate dehydrogenase; sn-glycerol 3-phosphate oxidase (misleading); sn-glycerol 3-phosphate:quinone oxidoreductase; sn-glycerol-3-phosphate dehydrogenase; sn-glycerol-3-phosphate:(acceptor) 2-oxidoreductase; sn-glycerol-3-phosphate:acceptor 2-oxidoreductase): Glycerol-3-phosphate + 2-Demethylmenaquinone 8 = Glycerone-phosphate + 2-Demethylmenaquinol 8
- ModelSEED rxn37451 (anaerobic glycerol-3-phosphate dehydrogenase; DL-glycerol 3-phosphate oxidase (misleading); FAD-GPDH; FAD-dependent glycerol-3-phosphate dehydrogenase; FAD-dependent sn-glycerol-3-phosphate dehydrogenase; FAD-linked L-glycerol-3-phosphate dehydrogenase; FAD-linked glycerol 3-phosphate dehydrogenase; L-3-glycerophosphate-ubiquinone oxidoreductase; L-glycerol-3-phosphate dehydrogenase (ambiguous); L-glycerophosphate dehydrogenase; NAD+-independent glycerol phosphate dehydrogenase; RXN0-5260.p.metaexp.CPD-12115_DEMETHYLMENAQUINONE; alpha-glycerophosphate dehydrogenase; alpha-glycerophosphate dehydrogenase (acceptor); flavin-linked glycerol-3-phosphate dehydrogenase; flavoprotein-linked L-glycerol 3-phosphate dehydrogenase; glycerol 3-phosphate cytochrome c reductase (misleading); glycerol phosphate dehydrogenase; glycerol phosphate dehydrogenase (FAD); glycerol phosphate dehydrogenase (acceptor); glycerol-3-phosphate CoQ reductase; glycerol-3-phosphate dehydrogenase; glycerol-3-phosphate dehydrogenase (demethylmenaquinone-8); glycerol-3-phosphate dehydrogenase (flavin-linked); glycerol-3-phosphate:CoQ reductase; glycerophosphate dehydrogenase; mGPD; pyridine nucleotide-independent L-glycerol 3-phosphate dehydrogenase; sn-glycerol 3-phosphate oxidase (misleading); sn-glycerol 3-phosphate:quinone oxidoreductase; sn-glycerol-3-phosphate dehydrogenase; sn-glycerol-3-phosphate:(acceptor) 2-oxidoreductase; sn-glycerol-3-phosphate:acceptor 2-oxidoreductase): Glycerol-3-phosphate + 2-Demethylmenaquinone 8 = Glycerone-phosphate + 2-Demethylmenaquinol 8
